Reaction: Unknown (MNXM1104963) = N-methyl-3-phenyl-3-[4-(trifluoromethyl)phenoxy]-1-propanamine hydrochloride (1:1) (MNXM156116) + H2O (WATER)
Not balanced or not checked.

The same reaction in each source database:
- SABIO-RK: H2O + Mutan = Unknown

Names: glucan 1,3-alpha-glucosidase
EC numbers: 3.2.1.84 (glucan 1,3-alpha-glucosidase)
Source identifiers: SABIO-RK 12887
MetaNetX MNXR131565
